Organism: Homo sapiens

Ligands in cell-cell communication lists:
1. gamma-Aminobutyric acid: listed by MEBOCOST; metabolite transporter

Receptor: SLC6A1
Protein name: Sodium- and chloride-dependent GABA transporter 1